Regulon: HSFB2A regulon
Species: Arabidopsis thaliana
Database: ATRM (Arabidopsis Transcriptional Regulatory Map)
Regulator gene: AT5G62020, heat shock transcription factor B2A

Activated targets (1):
- PDF1.2 (AT5G44420), plant defensin 1.2: PMID 20504319
